IFN-lambda_stable (SBML model, repository COVID-19-Causal-Reasoning/CovidPathways)


Species
- receptor complex_complex_cell: symbol csa10; levels 0-1
- ISGF3_complex: symbol csa4; levels 0-1
- receptor complex_complex_cell: symbol csa9; levels 0-1
- receptor complex_complex_cell: symbol csa11; levels 0-1
- Inhibited ISGF3 precursor?_complex: symbol csa14; levels 0-1
- p38-NFkB-IRF3_complex: symbol csa19; levels 0-1
- inhibited ribosomal 40S SU_complex: symbol csa15; levels 0-1
- inhibited 80S ribosome_complex: symbol csa16; levels 0-1
- RIG-I-MAVS_complex_mitochondria: symbol csa17; levels 0-1
- ISGF3 precursor_complex: symbol csa12; levels 0-1
- RIG-I-MAVS_complex_peroxisome: symbol csa21; levels 0-1
- ribosomal 40S subunit_complex: symbol csa24; levels 0-1; fixed
- 80S ribosome_complex: symbol csa27; levels 0-1
- ribosomal 60S subunit_complex: symbol csa26; levels 0-1; fixed
- receptor complex_complex_cell: symbol csa34; levels 0-1
- RIG-1 M-Protein_complex: symbol csa35; levels 0-1
- STAT1_empty: symbol sa4; levels 0-1; fixed
- STAT2_empty: symbol sa6; levels 0-1; fixed
- IRF9: symbol sa10; levels 0-1; fixed
- STAT3: symbol sa11; levels 0-1; fixed
- antiviral proteins: symbol sa12; levels 0-1
- IFNs: symbol sa13; levels 0-1
- ISGs_rna: symbol sa14; levels 0-1
- IFN-sensitive-response-element_gene: symbol sa16; levels 0-1; fixed
- SOCS1: symbol sa45; levels 0-1; fixed
- SOCS3: symbol sa46; levels 0-1; fixed
- viral nsp1: symbol sa70; levels 0-1; fixed
- viral RNA_rna: symbol sa75; levels 0-1; fixed
- viral RNA+N-methyl-Guanine_rna: symbol sa76; levels 0-1
- 5'cap-viral-RNA_rna: symbol sa77; levels 0-1
- MDA5: symbol sa78; levels 0-1; fixed
- nsp14: symbol sa80; levels 0-1; fixed
- nsp16: symbol sa81; levels 0-1; fixed
- dsRNA_rna_innate immune cell: symbol sa82; levels 0-1
- RIG-I_mitochondria: symbol sa83; levels 0-1
- dsRNA_rna_mitochondria: symbol sa84; levels 0-1; fixed
- IRF1_phosphorylated: symbol sa92; levels 0-1
- dsRNA_rna_innate immune cell: symbol sa93; levels 0-1; fixed
- IFN-III_rna: symbol sa96; levels 0-1
- IFN-III: symbol sa97; levels 0-1
- RIG-I_mitochondria: symbol sa99; levels 0-1; fixed
- mitoMAVS: symbol sa100; levels 0-1; fixed
- PLPro: symbol sa101; levels 0-1; fixed
- M-protein, membrane-bound: symbol sa103; levels 0-1; fixed
- dsRNA_vesicle_rna: symbol sa125; levels 0-1
- IRF3_phosphorylated: symbol sa126; levels 0-1
- RNA_rna: symbol sa128; levels 0-1; fixed
- RIG-I_ubiquitinated: symbol sa145; levels 0-1
- dsRNA_rna_mitochondria: symbol sa146; levels 0-1; fixed
- Riplet / TRIM25: symbol sa147; levels 0-1; fixed

Logical rules
- receptor complex_complex_cell (csa10): level 1 if csa9 = 1; otherwise 0
   inputs: receptor complex_complex_cell (csa9) (activates)
- ISGF3_complex: level 1 if csa12 = 1 and sa10 = 1; otherwise 0
   inputs: ISGF3 precursor_complex (activates), IRF9 (activates)
- receptor complex_complex_cell (csa9): level 1 if csa10 = 1; otherwise 0
   inputs: receptor complex_complex_cell (csa10) (activates)
   K_D 15-65 * 10^-9 M doi 10.3791/53575
- receptor complex_complex_cell (csa11): level 1 if csa10 = 1 and sa46 = 1; otherwise 0
   inputs: receptor complex_complex_cell (csa10) (activates), SOCS3 (activates)
- Inhibited ISGF3 precursor?_complex: level 1 if csa12 = 1 and sa11 = 1; otherwise 0
   inputs: ISGF3 precursor_complex (activates), STAT3 (activates)
- p38-NFkB-IRF3_complex: level 1 if sa126 = 1; otherwise 0
   inputs: IRF3_phosphorylated (activates)
   https://www.nature.com/articles/ni.2924
- inhibited ribosomal 40S SU_complex: level 1 if csa24 = 1 and sa70 = 1; otherwise 0
   inputs: ribosomal 40S subunit_complex (activates), viral nsp1 (activates)
   https://doi.org/10.1101/2020.05.18.102467
- inhibited 80S ribosome_complex: level 1 if csa27 = 1 and sa70 = 1; otherwise 0
   inputs: 80S ribosome_complex (activates), viral nsp1 (activates)
   https://doi.org/10.1101/2020.05.18.102467
- RIG-I-MAVS_complex_mitochondria: level 1 if sa145 = 1 and sa100 = 1; otherwise 0
   inputs: RIG-I_ubiquitinated (activates), mitoMAVS (activates)
   https://science.sciencemag.org/content/347/6227/aaa2630.long Quelle: https://www.nature.com/articles/ni.2924 https://science.sciencemag.org/content/347/6227/aaa2630.long
- ISGF3 precursor_complex: level 1 if sa4 = 1 and csa10 = 1 or sa6 = 1 and csa10 = 1; otherwise 0
   inputs: STAT1_empty (activates), receptor complex_complex_cell (csa10) (activates), STAT2_empty (activates)
   Quelle: Nature Microbiology, 2019 Jun;4(6):914-924. doi: 10.1038/s41564-019-0421-x Quelle: Nature Microbiology, 2019 Jun;4(6):914-924. doi: 10.1038/s41564-019-0421-x
- RIG-I-MAVS_complex_peroxisome: level 1 if sa93 = 1; otherwise 0
   inputs: dsRNA_rna_innate immune cell (sa93) (activates)
   https://science.sciencemag.org/content/347/6227/aaa2630.long
- 80S ribosome_complex: level 1 if csa26 = 1 and csa24 = 1; otherwise 0
   inputs: ribosomal 60S subunit_complex (activates), ribosomal 40S subunit_complex (activates)
- receptor complex_complex_cell (csa34): level 1 if csa10 = 1 and sa45 = 1; otherwise 0
   inputs: receptor complex_complex_cell (csa10) (activates), SOCS1 (activates)
- RIG-1 M-Protein_complex: level 1 if sa103 = 1 and sa99 = 1; otherwise 0
   inputs: M-protein, membrane-bound (activates), RIG-I_mitochondria (sa99) (activates)
   not yet confirmed for SARS-CoV-2! doi.org/10.3892/ijmm.2020.4636
- antiviral proteins: level 1 if sa14 = 1 and csa27 = 1; otherwise 0
   inputs: ISGs_rna (activates), 80S ribosome_complex (activates)
- IFNs: level 1 if sa14 = 1 and csa27 = 1; otherwise 0
   inputs: ISGs_rna (activates), 80S ribosome_complex (activates)
- ISGs_rna: level 1 if sa16 = 1 and csa4 = 1; otherwise 0
   inputs: IFN-sensitive-response-element_gene (activates), ISGF3_complex (activates)
- viral RNA+N-methyl-Guanine_rna: level 1 if sa75 = 1 and sa80 = 1; otherwise 0
   inputs: viral RNA_rna (activates), nsp14 (activates)
   described for SARS-CoV, proposed to be the same in SARS-CoV-2 because of high sequence homology DOI 10.1016/j.chom.2020.05.008
- 5'cap-viral-RNA_rna: level 1 if sa76 = 1 and sa81 = 1; otherwise 0
   inputs: viral RNA+N-methyl-Guanine_rna (activates), nsp16 (activates)
   described for SARS-CoV, proposed to be the same in SARS-CoV-2 because of high sequence homology
- dsRNA_rna_innate immune cell (sa82): level 1 if sa125 = 1 or sa128 = 1; otherwise 0
   inputs: dsRNA_vesicle_rna (activates), RNA_rna (activates)
- RIG-I_mitochondria (sa83): level 1 if sa99 = 1 and sa82 = 1 or sa145 = 1 and sa101 = 1; otherwise 0
   inputs: RIG-I_mitochondria (sa99) (activates), dsRNA_rna_innate immune cell (sa82) (activates), RIG-I_ubiquitinated (activates), PLPro (activates)
   Quelle: https://www.nature.com/articles/ni.2924 only confirmed for SARS-CoV! doi: 10.1016/j.antiviral.2014.12.015
- IRF1_phosphorylated: level 1 if csa21 = 1; otherwise 0
   inputs: RIG-I-MAVS_complex_peroxisome (activates)
   https://www.nature.com/articles/ni.2924
- IFN-III_rna: level 1 if csa19 = 1 or sa92 = 1; otherwise 0
   inputs: p38-NFkB-IRF3_complex (activates), IRF1_phosphorylated (activates)
   https://www.nature.com/articles/ni.2924
- IFN-III: level 1 if sa96 = 1; otherwise 0
   inputs: IFN-III_rna (activates)
- dsRNA_vesicle_rna: level 1 if sa82 = 1; otherwise 0
   inputs: dsRNA_rna_innate immune cell (sa82) (activates)
- IRF3_phosphorylated: level 1 if csa17 = 1; otherwise 0
   inputs: RIG-I-MAVS_complex_mitochondria (activates)
   https://science.sciencemag.org/content/347/6227/aaa2630.long
- RIG-I_ubiquitinated: level 1 if sa83 = 1 and sa147 = 1; otherwise 0
   inputs: RIG-I_mitochondria (sa83) (activates), Riplet / TRIM25 (activates)
   doi: 10.1128/MMBR.05012-11